# vulolisib
Type: synthetic organic

Targets:
- phosphatidylinositol-4,5-bisphosphate 3-kinase catalytic subunit alpha [PIK3CA] (inhibitor, inhibition, selective; pIC50 9.7; human)
- phosphatidylinositol-4,5-bisphosphate 3-kinase catalytic subunit beta [PIK3CB] (inhibitor, inhibition; pIC50 6.8; human)
- phosphatidylinositol-4,5-bisphosphate 3-kinase catalytic subunit delta [PIK3CD] (inhibitor, inhibition; pIC50 7.3; human)
- phosphatidylinositol-4,5-bisphosphate 3-kinase catalytic subunit gamma [PIK3CG] (inhibitor, inhibition; pIC50 7.1; human)